A compound

Properties:
  Formula: C5H13O8P
  Exact mass: 232.0348
  Mol weight: 232.13

Reactions:
  ATP + Xylitol <=> ADP + this compound (R02136, EC 2.7.1.122)

This compound is Xylitol 5-phosphate.
KEGG compound C02895
Also called: D-Xylitol 5-phosphate

Cross-references:
  PubChem: 5824
  ChEBI: 16772
  PDB-CCD: DX5[PDBj]
  J-GLOBAL: J2.743.696J
